8-demethyl-8-aminoriboflavin-5'-phosphate synthase
KEGG ortholog K22598
Symbol: rosB
EC: 2.6.1.114

## Reactions catalysed
- L-Glutamate + FMN + Oxygen + H2O + 3 Acceptor <=> 2-Oxoglutarate + 8-Amino-8-demethylriboflavin 5'-phosphate + CO2 + 3 Reduced acceptor (R11960)
- FMN + Oxygen <=> 8-Demethyl-8-formylriboflavin 5'-phosphate + H2O (R11961)
- 8-Demethyl-8-formylriboflavin 5'-phosphate + H2O + Acceptor <=> 8-Carboxy-8-demethylriboflavin 5'-phosphate + Reduced acceptor (R11962)
- L-Glutamate + 8-Carboxy-8-demethylriboflavin 5'-phosphate + H2O + 2 Acceptor <=> 2-Oxoglutarate + 8-Amino-8-demethylriboflavin 5'-phosphate + CO2 + 2 Reduced acceptor (R11963)

## Pathways
- Biosynthesis of various antibiotics (map00998)
- Metabolic pathways (map01100)
- Biosynthesis of secondary metabolites (map01110)

## Modules
- Roseoflavin biosynthesis, FMN => roseoflavin (M00890)

## Functional classification
- Enzymes > 2. Transferases > 2.6  Transferring nitrogenous groups > 2.6.1  Transaminases > 2.6.1.114  8-demethyl-8-aminoriboflavin-5'-phosphate synthase

## Cross-references
- COG: COG0655

## References
- Schwarz J et al. Identification of the Key Enzyme of Roseoflavin Biosynthesis. Angew Chem Int Ed Engl 55:6103-6 (2016) doi:10.1002/anie.201600581
